Maternal to zygotic transition (MZT)

Organism: Homo sapiens
Source: Reactome R-HSA-9816359; GO: maternal-to-zygotic transition of gene expression (GO:0160021)

Parent pathway: Developmental Biology
Child pathways:
- Chromatin modifications during the maternal to zygotic transition (MZT)
- M-decay: degradation of maternal mRNAs by maternally stored factors
- Replacement of protamines by nucleosomes in the male pronucleus
- Zygotic genome activation (ZGA)
- Z-decay: degradation of maternal mRNAs by zygotically expressed factors

Fertilization of the oocyte triggers the maternal-to-zygotic transition (MZT, reviewed in Vastenhous et al. 2019), a series of events that degrades maternal mRNAs (reviewed in Sha et al. 2019), alters chromatin to allow widespread transcription (reviewed in Eckersley-Maslin et al. 2018), and initiates transcription of the new zygotic genome (zygotic genome activation, ZGA, embryonic genome activation, EGA, reviewed in Wu and Vastenhouw 2020).
Immediately after fertilization, the oocyte completes the final stage of the second meiotic division and the resulting zygote contains separate female and male pronuclei. Within the male pronucleus, protamines are replaced by histones provided by the oocyte (reviewed in McLay and Clarke 2003, Yang et al. 2015). A specific set of maternal mRNAs is degraded by maternally provided factors in a process called M-decay (reviewed in Jiang and Fan 2022) and DNA methylation is lost in both the male pronucleus and the female pronucleus. In mouse zygotes, male DNA methylation is lost in an active process in which cytidine deamination by AICDA (AID) and excision repair initially remove 5-methylcytidine residues, then remaining 5-methylcytidine residues are oxidized by TET3 and removed by base excision repair so that male DNA methylation begins to decrease before fusion of the male and female pronuclei. Maternal DNA methylation is passively lost by dilution over subsequent cell generations, yielding a blastocyst that has low male and female DNA methylation (reviewed in Marcho et al. 2015, Eckersley-Maslin et al. 2018). In human embryos, DNA demethylation in male and female genomes is much faster and is complete by the 2-cell stage, suggesting that maternal DNA demethylation may occur at least partly actively (Guo et al. 2014, reviewed in Tesarik 2022).
In mouse embryos, methylation at histone H3 lysine-4 (H3K4me3), a mark of active chromatin, changes from broad regions that span genes in the maternal genome to peaks at the 5' and 3' ends of genes. Acetylation of H3K27, another mark of active chromatin, increases and methylation of H3K27 and H3K9, repressive marks, becomes reduced (reviewed in Marcho et al. 2015, Eckersley-Maslin et al. 2018). The result is a permissive state of chromatin that produces the first transcription of the zygotic genome and continues into the pluripotent cells of the blastocyst.
Activation of transcription of the zygotic genome, called zygotic genome activation (ZGA) or embryonic genome activation (EGA), occurs in two phases: an initial minor phase followed by a major phase (reviewed in Perry et al. 2022). In mouse zygotes and possibly in human zygotes, the minor phase starts at the 1-cell stage. In mice, the major phase occurs at the 2-cell stage; in humans the major phase occurs at the 8-cell stage. Surprisingly, many transcripts in the early embryo originate from the LTRs of endogenous retroviruses. The LTRs later become silenced after implantation of the embryo.
Developmental pluripotency-associated protein 2 (DPPA2), DPPA4, and Double homeobox protein 4 (DUX4, homolog of mouse Dux) are all key transcription factors that participate in initiating the first, minor wave of ZGA. DPPA2 and DPPA4 activate DUX4 and other genes. DUX4 is actually a small array of identical retroposed genes that were produced by reverse transcription in the germline. DUX4 acting with other factors then activates developmental regulators such as ZSCAN4, the double homeobox genes DUXA, DUXB, LEUTX, and the histone demethylase KDM4E. Significantly, DUX4 binds and activates bidirectional transcription from the LTRs of HERVL endogenous retroviruses and Mammalian Apparent LTRs (MaLRs). Interestingly, human DUX4 and its homolog mouse Dux bind species-specific LTRs, indicating that DUX4 and Dux are coevolving with the endogenous retroviruses in their respective genomes (Whiddon et al. 2017). DUX4 also binds and activates bidirectional transcription of species-specific pericentromeric repeats, the human HSATII repeats.
Activation of the zygotic genome produces factors that further degrade maternal mRNAs in a process called Z-decay (reviewed in Jiang and Fan 2022)
References, PMID: 31189646, 32591075, 30715134, 29686419, 12713425, 36182534, 26031750, 25079557, 25328107, 28459454, 35098307

Members (sub-pathways included) (109): AGO2, AICDA, BIRC5, BTG4, CNOT1, CNOT10, CNOT11, CNOT12, CNOT2, CNOT3, CNOT4, CNOT6, CNOT6L, CNOT7, CNOT8, CNOT9, CPEB1, CREBBP, DICER1, DIS3L2, DPPA2, DPPA3, DPPA4, DUX4, DUXA, DUXB, EIF4A1, EIF4A2, EIF4A3, EIF4B, EIF4E, EIF4G1, ELL2, ELOC, EP300, FGF8, H1-8, H2AB1, H2AC14, H2AC18, H2AC20, H2AC4, H2AC6, H2AC7, H2AJ, H2AX, H2AZ2, H2BC1, H2BC11, H2BC12, H2BC12L, H2BC13, H2BC14, H2BC15, H2BC17, H2BC21, H2BC26, H2BC3, H2BC4, H2BC5, H2BC9, H3-3A, H3C1, H3C15, H4C1, HIRA, KDM1B, KDM4B, KDM4C, KDM4E, KDM5A, KDM5B, KDM6A, KDM6B, KPNA2, LEUTX, MED12L, MED13, METTL23, NOBOX, NPM2, PABPC1, PABPN1, PABPN1L, PADI6, PAIP1, PAIP2, POLR2D, PRM1, PRM2, RPS2, SRPK1, STPG4, TEAD4, TET2, TET3, TP53, TPRX1, TPRX2, TPRXL, TUBB4B, TUT4, TUT7, UHRF1, UNG, YAP1, ZFP36L2, ZP2, ZSCAN4